Swainston2016 - Reconstruction of human metabolic network (Recon 2.2) (BioModels MODEL1603150001): Transport, extracellular (part 6 of 15)
Organism: Homo sapiens
1472 reactions and 242 genes.

452. Amino Acid-Polyamine-Organocation (APC) TCDB:2.A.3.8.15
   L-cysteine [cytoplasm] + L-citrulline [extracellular space] -> L-cysteine [extracellular space] + L-citrulline [cytoplasm]
   Genes: SLC7A9 [HGNC:11067]
   Evidence: PMID 14770309, 14770310

453. Y+LAT2 Utilized transport
   sodium(1+) [extracellular space] + L-cysteine [extracellular space] + L-citrulline [cytoplasm] -> sodium(1+) [cytoplasm] + L-cysteine [cytoplasm] + L-citrulline [extracellular space]
   Genes: SLC7A6 [HGNC:11064]
   Evidence: PMID 14770309, 14770310

454. Amino Acid-Polyamine-Organocation (APC) TCDB:2.A.3.8.15
   L-leucine [cytoplasm] + L-citrulline [extracellular space] -> L-citrulline [cytoplasm] + L-leucine [extracellular space]
   Genes: SLC7A9 [HGNC:11067]
   Evidence: PMID 14770309, 14770310

455. Y+LAT2 Utilized transport
   sodium(1+) [extracellular space] + L-citrulline [cytoplasm] + L-leucine [extracellular space] -> sodium(1+) [cytoplasm] + L-leucine [cytoplasm] + L-citrulline [extracellular space]
   Genes: SLC7A6 [HGNC:11064]
   Evidence: PMID 14770309, 14770310

456. Amino Acid-Polyamine-Organocation (APC) TCDB:2.A.3.8.15
   L-proline [cytoplasm] + L-citrulline [extracellular space] -> L-citrulline [cytoplasm] + L-proline [extracellular space]
   Genes: SLC7A9 [HGNC:11067]
   Evidence: PMID 14770309, 14770310

457. Y+LAT2 Utilized transport
   sodium(1+) [extracellular space] + L-citrulline [cytoplasm] + L-proline [extracellular space] -> sodium(1+) [cytoplasm] + L-proline [cytoplasm] + L-citrulline [extracellular space]
   Genes: SLC7A6 [HGNC:11064]
   Evidence: PMID 14770309, 14770310

458. Amino Acid-Polyamine-Organocation (APC) TCDB:2.A.3.8.15
   L-citrulline [extracellular space] + L-valine [cytoplasm] -> L-citrulline [cytoplasm] + L-valine [extracellular space]
   Genes: SLC7A9 [HGNC:11067]
   Evidence: PMID 14770309, 14770310

459. Y+LAT2 Utilized transport
   sodium(1+) [extracellular space] + L-citrulline [cytoplasm] + L-valine [extracellular space] -> sodium(1+) [cytoplasm] + L-citrulline [extracellular space] + L-valine [cytoplasm]
   Genes: SLC7A6 [HGNC:11064]
   Evidence: PMID 14770309, 14770310

460. Amino Acid-Polyamine-Organocation (APC) TCDB:2.A.3.8.15
   L-threonine [cytoplasm] + L-citrulline [extracellular space] -> L-threonine [extracellular space] + L-citrulline [cytoplasm]
   Genes: SLC7A9 [HGNC:11067]
   Evidence: PMID 14770309, 14770310

461. Y+LAT2 Utilized transport
   sodium(1+) [extracellular space] + L-threonine [extracellular space] + L-citrulline [cytoplasm] -> sodium(1+) [cytoplasm] + L-threonine [cytoplasm] + L-citrulline [extracellular space]
   Genes: SLC7A6 [HGNC:11064]
   Evidence: PMID 14770309, 14770310

462. Amino Acid-Polyamine-Organocation (APC) TCDB:2.A.3.8.15
   L-homoserine [cytoplasm] + L-citrulline [extracellular space] -> L-citrulline [cytoplasm] + L-homoserine [extracellular space]
   Genes: SLC7A9 [HGNC:11067]
   Evidence: PMID 14770309, 14770310

463. Y+LAT2 Utilized transport
   sodium(1+) [extracellular space] + L-citrulline [cytoplasm] + L-homoserine [extracellular space] -> sodium(1+) [cytoplasm] + L-homoserine [cytoplasm] + L-citrulline [extracellular space]
   Genes: SLC7A6 [HGNC:11064]
   Evidence: PMID 14770309, 14770310

464. Amino Acid-Polyamine-Organocation (APC) TCDB:2.A.3.8.15
   L-isoleucine [cytoplasm] + L-citrulline [extracellular space] -> L-citrulline [cytoplasm] + L-isoleucine [extracellular space]
   Genes: SLC7A9 [HGNC:11067]
   Evidence: PMID 14770309, 14770310

465. Y+LAT2 Utilized transport
   sodium(1+) [extracellular space] + L-citrulline [cytoplasm] + L-isoleucine [extracellular space] -> sodium(1+) [cytoplasm] + L-isoleucine [cytoplasm] + L-citrulline [extracellular space]
   Genes: SLC7A6 [HGNC:11064]
   Evidence: PMID 14770309, 14770310

466. L-isoleucine transport via diffusion (extracellular to cytosol)
   L-isoleucine [extracellular space] <-> L-isoleucine [cytoplasm]
   Genes: SLC43A2 [HGNC:23087] or SLC43A1 [HGNC:9225]
   Evidence: PMID 12930836, 14624363, 15659399

467. Amino Acid-Polyamine-Organocation (APC) TCDB:2.A.3.8.1
   glycine [extracellular space] + L-isoleucine [cytoplasm] <-> glycine [cytoplasm] + L-isoleucine [extracellular space]
   Genes: SLC7A5 [HGNC:11063]
   Evidence: PMID 14770309, 14770310

468. glycine reversible transport via proton symport
   H+ [extracellular space] + glycine [extracellular space] <-> H+ [cytoplasm] + glycine [cytoplasm]
   Genes: SLC36A1 [HGNC:18761] or SLC36A2 [HGNC:18762]
   Evidence: PMID 15058382, 21501141, 24653705
   Note: GLYt2r rxn in recon 1 needs to be modified for GPR. proton coupled symport transport. PAT2 expressed in kidney, muscles, heart, transports glycine, alanine, proline.

469. Glycine secretion via secretory vesicle (ATP driven)
   H2O [cytoplasm] + ATP(4-) [cytoplasm] + glycine [cytoplasm] -> ADP(3-) [cytoplasm] + H+ [cytoplasm] + phosphate [cytoplasm] + glycine [extracellular space]
   Genes: SLC32A1 [HGNC:11018]
   Evidence: PMID 12750892, 15383652
   Note: SAB This reaction represents the ATP driven secretion of glu from the cell. It leaves out the vesicle because a compartment is not available for that. ATP demand is not known for sure stoichiometrically, but 1:1 H coupling ratio is assumed, which could translate to 3 gly/ATP.

470. glycine transport via sodium symport
   sodium(1+) [extracellular space] + glycine [extracellular space] -> sodium(1+) [cytoplasm] + glycine [cytoplasm]
   Genes: SLC6A14 [HGNC:11047] or SLC38A1 [HGNC:13447] or SLC38A2 [HGNC:13448] or (ACE2 [HGNC:13557] and SLC6A19 [HGNC:27960]) or SLC38A4 [HGNC:14679] or (SLC6A19 [HGNC:27960] and CLTRN [HGNC:29437])
   Evidence: PMID 10747860, 10891391, 10930503, 11325958, 11342143, 11414754
   Note: SAB irreversible

471. D-Serine/Glycine reversible exchange
   glycine [cytoplasm] + D-serine [extracellular space] <-> glycine [extracellular space] + D-serine [cytoplasm]
   Genes: SLC3A2 [HGNC:11026] and SLC7A10 [HGNC:11058]
   Evidence: PMID 10734121, 10863037, 14770310

472. L-Serine/Glycine reversible exchange
   glycine [cytoplasm] + L-serine [extracellular space] <-> glycine [extracellular space] + L-serine [cytoplasm]
   Genes: SLC3A2 [HGNC:11026] and SLC7A10 [HGNC:11058]
   Evidence: PMID 10734121, 10863037, 14770310

473. L-threonine/glycine reversible exchange
   glycine [cytoplasm] + L-threonine [extracellular space] <-> glycine [extracellular space] + L-threonine [cytoplasm]
   Genes: SLC3A2 [HGNC:11026] and SLC7A10 [HGNC:11058]
   Evidence: PMID 10734121, 10863037, 14770310

474. Amino Acid-Polyamine-Organocation (APC) TCDB:2.A.3.8.1
   L-glutamine [cytoplasm] + glycine [extracellular space] <-> L-glutamine [extracellular space] + glycine [cytoplasm]
   Genes: SLC7A5 [HGNC:11063]
   Evidence: PMID 14770309, 14770310

475. L-cysteine/L-glutamine reversible exchanger
   L-cysteine [extracellular space] + L-glutamine [cytoplasm] <-> L-cysteine [cytoplasm] + L-glutamine [extracellular space]
   Genes: (SLC3A2 [HGNC:11026] and SLC7A10 [HGNC:11058]) or (SLC3A2 [HGNC:11026] and SLC7A5 [HGNC:11063])
   Evidence: PMID 10734121, 10863037, 14770310

476. L-cysteine transport via diffusion (extracellular to cytosol)
   L-cysteine [extracellular space] <-> L-cysteine [cytoplasm]
   Genes: SLC43A2 [HGNC:23087]
   Evidence: PMID 14624363, 15659399

477. L-cysteine/L-glutamine Na-dependent exchange (Gln-L in)
   sodium(1+) [extracellular space] + L-cysteine [cytoplasm] + L-glutamine [extracellular space] -> sodium(1+) [cytoplasm] + L-cysteine [extracellular space] + L-glutamine [cytoplasm]
   Genes: SLC1A5 [HGNC:10943]
   Evidence: PMID 14530974
   Note: SAB see Kanai and Hediger 2004 (2003), PMID 14530974

478. L-cysteine/L-glutamine Na-dependent exchange (Cys-L in)
   sodium(1+) [extracellular space] + L-cysteine [extracellular space] + L-glutamine [cytoplasm] -> sodium(1+) [cytoplasm] + L-cysteine [cytoplasm] + L-glutamine [extracellular space]
   Genes: SLC1A5 [HGNC:10943]
   Evidence: PMID 14530974
   Note: SAB see Kanai and Hediger 2004 (2003), PMID 14530974

479. L-serine/L-cysteine Na-dependent exchange (Ser-L in)
   sodium(1+) [extracellular space] + L-cysteine [cytoplasm] + L-serine [extracellular space] -> sodium(1+) [cytoplasm] + L-cysteine [extracellular space] + L-serine [cytoplasm]
   Genes: SLC1A4 [HGNC:10942] or SLC1A5 [HGNC:10943]
   Evidence: PMID 14530974
   Note: SAB see Kanai and Hediger 2004 (2003), PMID 14530974

480. L-serine/L-cysteine Na-dependent exchange (Cys-L in)
   sodium(1+) [extracellular space] + L-cysteine [extracellular space] + L-serine [cytoplasm] -> sodium(1+) [cytoplasm] + L-cysteine [cytoplasm] + L-serine [extracellular space]
   Genes: SLC1A4 [HGNC:10942] or SLC1A5 [HGNC:10943]
   Evidence: PMID 14530974
   Note: SAB see Kanai and Hediger 2004 (2003), PMID 14530974

481. L-cysteine/L-threonine Na-dependent exchange (Thr-L in)
   sodium(1+) [extracellular space] + L-cysteine [cytoplasm] + L-threonine [extracellular space] -> sodium(1+) [cytoplasm] + L-cysteine [extracellular space] + L-threonine [cytoplasm]
   Genes: SLC1A4 [HGNC:10942] or SLC1A5 [HGNC:10943]
   Evidence: PMID 14530974
   Note: SAB see Kanai and Hediger 2004 (2003), PMID 14530974

482. L-cysteine/L-threonine Na-dependent exchange (Cys-L in)
   sodium(1+) [extracellular space] + L-cysteine [extracellular space] + L-threonine [cytoplasm] -> sodium(1+) [cytoplasm] + L-cysteine [cytoplasm] + L-threonine [extracellular space]
   Genes: SLC1A4 [HGNC:10942] or SLC1A5 [HGNC:10943]
   Evidence: PMID 14530974
   Note: SAB see Kanai and Hediger 2004 (2003), PMID 14530974

483. Amino Acid-Polyamine-Organocation (APC) TCDB:2.A.3.8.1
   L-cysteine [cytoplasm] + L-serine [extracellular space] <-> L-cysteine [extracellular space] + L-serine [cytoplasm]
   Genes: SLC7A5 [HGNC:11063]
   Evidence: PMID 14770309, 14770310

484. Amino Acid-Polyamine-Organocation (APC) TCDB:2.A.3.8.1
   L-cysteine [cytoplasm] + L-methionine [extracellular space] <-> L-cysteine [extracellular space] + L-methionine [cytoplasm]
   Genes: SLC7A5 [HGNC:11063]
   Evidence: PMID 14770309, 14770310

485. Amino Acid-Polyamine-Organocation (APC) TCDB:2.A.3.8.1
   L-cysteine [cytoplasm] + L-tryptophan [extracellular space] <-> L-cysteine [extracellular space] + L-tryptophan [cytoplasm]
   Genes: SLC7A5 [HGNC:11063]
   Evidence: PMID 14770309, 14770310

486. Amino Acid-Polyamine-Organocation (APC) TCDB:2.A.3.8.1
   L-cysteine [cytoplasm] + L-tyrosine [extracellular space] <-> L-cysteine [extracellular space] + L-tyrosine [cytoplasm]
   Genes: SLC7A5 [HGNC:11063]
   Evidence: PMID 14770309, 14770310

487. Amino Acid-Polyamine-Organocation (APC) TCDB:2.A.3.8.1
   L-cysteine [extracellular space] + L-leucine [cytoplasm] <-> L-cysteine [cytoplasm] + L-leucine [extracellular space]
   Genes: SLC7A5 [HGNC:11063]
   Evidence: PMID 14770309, 14770310

488. Amino Acid-Polyamine-Organocation (APC) TCDB:2.A.3.8.1
   L-cysteine [extracellular space] + L-proline [cytoplasm] <-> L-cysteine [cytoplasm] + L-proline [extracellular space]
   Genes: SLC7A5 [HGNC:11063]
   Evidence: PMID 14770309, 14770310

489. Amino Acid-Polyamine-Organocation (APC) TCDB:2.A.3.8.1
   L-cysteine [extracellular space] + L-valine [cytoplasm] <-> L-cysteine [cytoplasm] + L-valine [extracellular space]
   Genes: SLC7A5 [HGNC:11063]
   Evidence: PMID 14770309, 14770310

490. Amino Acid-Polyamine-Organocation (APC) TCDB:2.A.3.8.1
   L-cysteine [extracellular space] + L-threonine [cytoplasm] <-> L-cysteine [cytoplasm] + L-threonine [extracellular space]
   Genes: SLC7A5 [HGNC:11063]
   Evidence: PMID 14770309, 14770310

491. Amino Acid-Polyamine-Organocation (APC) TCDB:2.A.3.8.1
   L-cysteine [extracellular space] + L-homoserine [cytoplasm] <-> L-cysteine [cytoplasm] + L-homoserine [extracellular space]
   Genes: SLC7A5 [HGNC:11063]
   Evidence: PMID 14770309, 14770310

492. Amino Acid-Polyamine-Organocation (APC) TCDB:2.A.3.8.1
   L-cysteine [extracellular space] + L-isoleucine [cytoplasm] <-> L-cysteine [cytoplasm] + L-isoleucine [extracellular space]
   Genes: SLC7A5 [HGNC:11063]
   Evidence: PMID 14770309, 14770310

493. Y+LAT2 Utilized transport
   sodium(1+) [extracellular space] + L-cysteine [cytoplasm] + glycine [extracellular space] -> sodium(1+) [cytoplasm] + L-cysteine [extracellular space] + glycine [cytoplasm]
   Genes: SLC7A6 [HGNC:11064]
   Evidence: PMID 14770309, 14770310

494. Y+LAT2 Utilized transport
   sodium(1+) [extracellular space] + L-cysteine [extracellular space] + glycine [cytoplasm] -> sodium(1+) [cytoplasm] + L-cysteine [cytoplasm] + glycine [extracellular space]
   Genes: SLC7A6 [HGNC:11064]
   Evidence: PMID 14770309, 14770310

495. Y+LAT2 Utilized transport
   sodium(1+) [extracellular space] + L-cysteine [cytoplasm] + L-methionine [extracellular space] -> sodium(1+) [cytoplasm] + L-cysteine [extracellular space] + L-methionine [cytoplasm]
   Genes: SLC7A6 [HGNC:11064]
   Evidence: PMID 14770309, 14770310

496. Y+LAT2 Utilized transport
   sodium(1+) [extracellular space] + L-cysteine [extracellular space] + L-methionine [cytoplasm] -> sodium(1+) [cytoplasm] + L-cysteine [cytoplasm] + L-methionine [extracellular space]
   Genes: SLC7A6 [HGNC:11064]
   Evidence: PMID 14770309, 14770310

497. Y+LAT2 Utilized transport
   sodium(1+) [extracellular space] + L-cysteine [cytoplasm] + L-tryptophan [extracellular space] -> sodium(1+) [cytoplasm] + L-cysteine [extracellular space] + L-tryptophan [cytoplasm]
   Genes: SLC7A6 [HGNC:11064]
   Evidence: PMID 14770309, 14770310

498. Y+LAT2 Utilized transport
   sodium(1+) [extracellular space] + L-cysteine [extracellular space] + L-tryptophan [cytoplasm] -> sodium(1+) [cytoplasm] + L-cysteine [cytoplasm] + L-tryptophan [extracellular space]
   Genes: SLC7A6 [HGNC:11064]
   Evidence: PMID 14770309, 14770310

499. Y+LAT2 Utilized transport
   sodium(1+) [extracellular space] + L-cysteine [cytoplasm] + L-phenylalanine [extracellular space] -> sodium(1+) [cytoplasm] + L-cysteine [extracellular space] + L-phenylalanine [cytoplasm]
   Genes: SLC7A6 [HGNC:11064]
   Evidence: PMID 14770309, 14770310

500. Y+LAT2 Utilized transport
   sodium(1+) [extracellular space] + L-cysteine [extracellular space] + L-phenylalanine [cytoplasm] -> sodium(1+) [cytoplasm] + L-cysteine [cytoplasm] + L-phenylalanine [extracellular space]
   Genes: SLC7A6 [HGNC:11064]
   Evidence: PMID 14770309, 14770310

501. Y+LAT2 Utilized transport
   sodium(1+) [extracellular space] + L-cysteine [cytoplasm] + L-tyrosine [extracellular space] -> sodium(1+) [cytoplasm] + L-cysteine [extracellular space] + L-tyrosine [cytoplasm]
   Genes: SLC7A6 [HGNC:11064]
   Evidence: PMID 14770309, 14770310

502. Y+LAT2 Utilized transport
   sodium(1+) [extracellular space] + L-cysteine [extracellular space] + L-tyrosine [cytoplasm] -> sodium(1+) [cytoplasm] + L-cysteine [cytoplasm] + L-tyrosine [extracellular space]
   Genes: SLC7A6 [HGNC:11064]
   Evidence: PMID 14770309, 14770310

503. Y+LAT2 Utilized transport
   sodium(1+) [extracellular space] + L-cysteine [cytoplasm] + L-leucine [extracellular space] -> sodium(1+) [cytoplasm] + L-cysteine [extracellular space] + L-leucine [cytoplasm]
   Genes: SLC7A6 [HGNC:11064]
   Evidence: PMID 14770309, 14770310

504. Y+LAT2 Utilized transport
   sodium(1+) [extracellular space] + L-cysteine [extracellular space] + L-leucine [cytoplasm] -> sodium(1+) [cytoplasm] + L-cysteine [cytoplasm] + L-leucine [extracellular space]
   Genes: SLC7A6 [HGNC:11064]
   Evidence: PMID 14770309, 14770310

505. Y+LAT2 Utilized transport
   sodium(1+) [extracellular space] + L-cysteine [cytoplasm] + L-proline [extracellular space] -> sodium(1+) [cytoplasm] + L-cysteine [extracellular space] + L-proline [cytoplasm]
   Genes: SLC7A6 [HGNC:11064]
   Evidence: PMID 14770309, 14770310

506. Y+LAT2 Utilized transport
   sodium(1+) [extracellular space] + L-cysteine [extracellular space] + L-proline [cytoplasm] -> sodium(1+) [cytoplasm] + L-cysteine [cytoplasm] + L-proline [extracellular space]
   Genes: SLC7A6 [HGNC:11064]
   Evidence: PMID 14770309, 14770310

507. Y+LAT2 Utilized transport
   sodium(1+) [extracellular space] + L-cysteine [cytoplasm] + L-valine [extracellular space] -> sodium(1+) [cytoplasm] + L-cysteine [extracellular space] + L-valine [cytoplasm]
   Genes: SLC7A6 [HGNC:11064]
   Evidence: PMID 14770309, 14770310

508. Y+LAT2 Utilized transport
   sodium(1+) [extracellular space] + L-cysteine [extracellular space] + L-valine [cytoplasm] -> sodium(1+) [cytoplasm] + L-cysteine [cytoplasm] + L-valine [extracellular space]
   Genes: SLC7A6 [HGNC:11064]
   Evidence: PMID 14770309, 14770310

509. Y+LAT2 Utilized transport
   sodium(1+) [extracellular space] + L-cysteine [cytoplasm] + L-homoserine [extracellular space] -> sodium(1+) [cytoplasm] + L-cysteine [extracellular space] + L-homoserine [cytoplasm]
   Genes: SLC7A6 [HGNC:11064]
   Evidence: PMID 14770309, 14770310

510. Y+LAT2 Utilized transport
   sodium(1+) [extracellular space] + L-cysteine [extracellular space] + L-homoserine [cytoplasm] -> sodium(1+) [cytoplasm] + L-cysteine [cytoplasm] + L-homoserine [extracellular space]
   Genes: SLC7A6 [HGNC:11064]
   Evidence: PMID 14770309, 14770310

511. Y+LAT2 Utilized transport
   sodium(1+) [extracellular space] + L-cysteine [cytoplasm] + L-isoleucine [extracellular space] -> sodium(1+) [cytoplasm] + L-cysteine [extracellular space] + L-isoleucine [cytoplasm]
   Genes: SLC7A6 [HGNC:11064]
   Evidence: PMID 14770309, 14770310

512. Y+LAT2 Utilized transport
   sodium(1+) [extracellular space] + L-cysteine [extracellular space] + L-isoleucine [cytoplasm] -> sodium(1+) [cytoplasm] + L-cysteine [cytoplasm] + L-isoleucine [extracellular space]
   Genes: SLC7A6 [HGNC:11064]
   Evidence: PMID 14770309, 14770310

513. Amino Acid-Polyamine-Organocation (APC) TCDB:2.A.3.8.15
   L-cysteine [cytoplasm] + L-lysinium(1+) [extracellular space] -> L-cysteine [extracellular space] + L-lysinium(1+) [cytoplasm]
   Genes: SLC7A9 [HGNC:11067]
   Evidence: PMID 14770309, 14770310

514. Y+LAT2 Utilized transport
   sodium(1+) [extracellular space] + L-cysteine [extracellular space] + L-lysinium(1+) [cytoplasm] -> sodium(1+) [cytoplasm] + L-cysteine [cytoplasm] + L-lysinium(1+) [extracellular space]
   Genes: SLC7A6 [HGNC:11064]
   Evidence: PMID 14770309, 14770310

515. Amino Acid-Polyamine-Organocation (APC) TCDB:2.A.3.8.15
   L-cysteine [cytoplasm] + ornithine [extracellular space] -> ornithine [cytoplasm] + L-cysteine [extracellular space]
   Genes: SLC7A9 [HGNC:11067]
   Evidence: PMID 14770309, 14770310

516. Y+LAT2 Utilized transport
   sodium(1+) [extracellular space] + ornithine [cytoplasm] + L-cysteine [extracellular space] -> sodium(1+) [cytoplasm] + L-cysteine [cytoplasm] + ornithine [extracellular space]
   Genes: SLC7A6 [HGNC:11064]
   Evidence: PMID 14770309, 14770310

517. Amino Acid-Polyamine-Organocation (APC) TCDB:2.A.3.8.15
   L-cysteine [cytoplasm] + L-histidine [extracellular space] -> L-cysteine [extracellular space] + L-histidine [cytoplasm]
   Genes: SLC7A9 [HGNC:11067]
   Evidence: PMID 14770309, 14770310

518. Y+LAT2 Utilized transport
   sodium(1+) [extracellular space] + L-cysteine [extracellular space] + L-histidine [cytoplasm] -> sodium(1+) [cytoplasm] + L-cysteine [cytoplasm] + L-histidine [extracellular space]
   Genes: SLC7A6 [HGNC:11064]
   Evidence: PMID 14770309, 14770310

519. transport of L-Cysteine into the cell coupled with co-transport with Sodium and counter transport with proton by SNAT5 transporter.
   H+ [cytoplasm] + sodium(1+) [extracellular space] + L-cysteine [extracellular space] <-> H+ [extracellular space] + sodium(1+) [cytoplasm] + L-cysteine [cytoplasm]
   Genes: SLC38A5 [HGNC:18070]
   Evidence: PMID 12845534, 18195088
   Note: SNAT5 performs both symport with sodium and antiport with proton, for the net transport of neutral amino acid into the cell. Cellular localization has been reported in stomach, brain, liver, lung, small intestine, spleen, colon and kidney. (PMID: 12845534)

520. L-ascorbate transport via proton symport
   sodium(1+) [extracellular space] + L-ascorbate [extracellular space] <-> sodium(1+) [cytoplasm] + L-ascorbate [cytoplasm]
   Genes: SLC23A2 [HGNC:10973] or SLC23A1 [HGNC:10974]
   Evidence: PMID 10471399, 10556483, 10556521, 10631088, 15705056

521. L-ascorbate transport via facilitated diffusion
   L-ascorbate [extracellular space] <-> L-ascorbate [cytoplasm]
   Evidence: PMID 15705056, 3715892

522. calcium / sodium antiporter (1:3), reversible
   3 sodium(1+) [extracellular space] + calcium(2+) [cytoplasm] <-> 3 sodium(1+) [cytoplasm] + calcium(2+) [extracellular space]
   Genes: SLC8A1 [HGNC:11068] or SLC8A2 [HGNC:11069] or SLC8A3 [HGNC:11070]
   Evidence: PMID 12406570, 2484986

523. Na+/Ca2+-K+ exchange
   4 sodium(1+) [cytoplasm] + potassium(1+) [extracellular space] + calcium(2+) [extracellular space] <-> 4 sodium(1+) [extracellular space] + potassium(1+) [cytoplasm] + calcium(2+) [cytoplasm]
   Genes: SLC24A1 [HGNC:10975] or SLC24A2 [HGNC:10976] or SLC24A3 [HGNC:10977] or SLC24A4 [HGNC:10978]
   Evidence: PMID 10484410, 10662833, 11294880, 12379639, 14770312, 9478004

524. Ca ATPase, EC 3.6.3.6
   H2O [cytoplasm] + ATP(4-) [cytoplasm] + calcium(2+) [cytoplasm] -> ADP(3-) [cytoplasm] + phosphate [cytoplasm] + H+ [extracellular space] + calcium(2+) [extracellular space]
   Genes: ATP2B1 [HGNC:814] or ATP2B2 [HGNC:815] or ATP2B3 [HGNC:816] or ATP2B4 [HGNC:817]
   Evidence: PMID 7876199, 8396145
   Note: plasma membrane version (SR and ER versions also exist) stoichiometry actually varies (number of Ca/ATP transported). See PMID: 7876199 NJ

525. Na+/Ca2+-NH4+ exchange
   4 sodium(1+) [cytoplasm] + ammonium [extracellular space] + calcium(2+) [extracellular space] <-> ammonium [cytoplasm] + 4 sodium(1+) [extracellular space] + calcium(2+) [cytoplasm]
   Genes: SLC24A1 [HGNC:10975] or SLC24A2 [HGNC:10976]
   Evidence: PMID 10484410, 10662833, 11294880, 12379639, 14770312, 9478004

526. adenosine transport (Na/Adn cotransport)
   sodium(1+) [extracellular space] + adenosine [extracellular space] -> sodium(1+) [cytoplasm] + adenosine [cytoplasm]
   Genes: SLC28A1 [HGNC:11001] or SLC28A2 [HGNC:11002] or SLC28A3 [HGNC:16484]
   Evidence: PMID 12856181

527. adenosine facilated transport in cytosol
   adenosine [extracellular space] <-> adenosine [cytoplasm]
   Genes: SLC29A1 [HGNC:11003] or SLC29A2 [HGNC:11004]
   Evidence: PMID 10722669, 12838422

528. choline, sodium cotransport
   sodium(1+) [extracellular space] + choline [extracellular space] <-> sodium(1+) [cytoplasm] + choline [cytoplasm]
   Genes: SLC5A7 [HGNC:14025]
   Evidence: PMID 11027560, 11068039, 12675135

529. Choline uniport
   choline [extracellular space] <-> choline [cytoplasm]
   Genes: SLC22A2 [HGNC:10966] or SLC22A5 [HGNC:10969]
   Evidence: PMID 12883891
   Note: SAB electrogenic, Na indepdendent & rev

530. citrate transport via sodium symport
   2 sodium(1+) [extracellular space] + citrate(3-) [extracellular space] <-> 2 sodium(1+) [cytoplasm] + citrate(3-) [cytoplasm]
   Genes: SLC13A2 [HGNC:10917]
   Evidence: PMID 8946005, 8967342

531. Active transport
   H+ [extracellular space] + citrate(3-) [extracellular space] <-> H+ [cytoplasm] + citrate(3-) [cytoplasm]
   Evidence: PMID 10049700, 10574970, 11389679, 11557028, 11564694, 12824232, 12930836, 14574404, 16288981, 911815

532. citrate transport via sodium symport
   4 sodium(1+) [extracellular space] + citrate(3-) [extracellular space] <-> 4 sodium(1+) [cytoplasm] + citrate(3-) [cytoplasm]
   Genes: SLC13A5 [HGNC:23089]
   Evidence: PMID 12177002, 12445824

533. Creatine transport (sodium symport) (2:1)
   2 sodium(1+) [extracellular space] + creatine [extracellular space] <-> 2 sodium(1+) [cytoplasm] + creatine [cytoplasm]
   Genes: SLC6A8 [HGNC:11055]
   Evidence: PMID 12719981

534. Neurotransmitter:Sodium Symporter (NSS) TCDB:2.A.22.3.4
   creatine [cytoplasm] <-> creatine [extracellular space]
   Genes: SLC6A8 [HGNC:11055]
   Evidence: PMID 11165387, 12110547, 12145274, 15918910, 3896131, 9386672

535. fatty acid electroneutral transport
   sodium(1+) [cytoplasm] + palmitate [cytoplasm] <-> sodium(1+) [extracellular space] + palmitate [extracellular space]
   Genes: SLC27A1 [HGNC:10995] or SLC27A3 [HGNC:10997] or SLC27A4 [HGNC:10998]
   Evidence: PMID 12856180, 15522816, 9878842
   Note: electroneutral transport NJ

536. D-aspartate transport via Na, H symport and K antiport
   H+ [extracellular space] + 3 sodium(1+) [extracellular space] + D-aspartate(1-) [extracellular space] + potassium(1+) [cytoplasm] -> H+ [cytoplasm] + 3 sodium(1+) [cytoplasm] + D-aspartate(1-) [cytoplasm] + potassium(1+) [extracellular space]
   Genes: SLC1A1 [HGNC:10939] or SLC1A2 [HGNC:10940] or SLC1A3 [HGNC:10941] or SLC1A6 [HGNC:10944] or SLC1A7 [HGNC:10945]
   Evidence: PMID 14530974
   Note: SAB see Kanai and Hediger 2003

537. D-aspartate transport, extracellular
   D-aspartate(1-) [cytoplasm] <-> D-aspartate(1-) [extracellular space]
   Note: D-aspartate may exit by diffusion or require specific transporters.

538. H+/K+ gastric/non-gastric P-ATPase and ABC ATPase, EC 3.6.3.10
   H2O [cytoplasm] + ATP(4-) [cytoplasm] + potassium(1+) [extracellular space] -> ADP(3-) [cytoplasm] + phosphate [cytoplasm] + H+ [extracellular space] + potassium(1+) [cytoplasm]
   Genes: ATP4A [HGNC:819] and ATP4B [HGNC:820]
   Evidence: PMID 2160952, 7900835
   Note: TV, RS (5/16/2005) This reaction are catalyzed by two classes of ATPase pumps (P-and ABC types)

539. L-aspartate transport via Na, H symport and K antiport
   H+ [extracellular space] + 3 sodium(1+) [extracellular space] + potassium(1+) [cytoplasm] + L-aspartate(1-) [extracellular space] -> H+ [cytoplasm] + 3 sodium(1+) [cytoplasm] + L-aspartate(1-) [cytoplasm] + potassium(1+) [extracellular space]
   Genes: SLC1A1 [HGNC:10939] or SLC1A2 [HGNC:10940] or SLC1A3 [HGNC:10941] or SLC1A6 [HGNC:10944] or SLC1A7 [HGNC:10945]
   Evidence: PMID 14530974
   Note: SAB see Kanai and Hediger 2003

540. diffusion of aspartate into blood
   L-aspartate(1-) [cytoplasm] -> L-aspartate(1-) [extracellular space]

541. Major Facilitator(MFS) TCDB:2.A.18.6.3
   sodium(1+) [extracellular space] + L-aspartate(1-) [extracellular space] -> sodium(1+) [cytoplasm] + L-aspartate(1-) [cytoplasm]
   Evidence: PMID 10823827

542. fatty acid electroneutral transport
   sodium(1+) [cytoplasm] + oleate [cytoplasm] <-> sodium(1+) [extracellular space] + oleate [extracellular space]
   Genes: SLC27A1 [HGNC:10995]
   Evidence: PMID 12856180, 15522816
   Note: electroneutral transport NJ

543. Biotin transport via sodium symport
   H2O [cytoplasm] + ATP(4-) [cytoplasm] + sodium(1+) [extracellular space] + biotinate [extracellular space] -> ADP(3-) [cytoplasm] + H+ [cytoplasm] + phosphate [cytoplasm] + sodium(1+) [cytoplasm] + biotinate [cytoplasm]
   Genes: SLC5A6 [HGNC:11041]
   Evidence: PMID 10329687, 10334869, 12646417, 15561972, 9516450
   Note: _01-25-05 based on Wang et al., 1999, JBC, 274(21), 14875-14888. IT 03-07-05:replaced IT: now based on Balamurugan et al, 2005, Am J Physiol Renal Physiol, 288, F823-831,2005

544. Biotin reversible transport via proton symport
   H+ [extracellular space] + biotinate [extracellular space] <-> H+ [cytoplasm] + biotinate [cytoplasm]
   Genes: SLC16A1 [HGNC:10922]
   Evidence: PMID 10510291, 12739169, 7835905, 8476015, 9508842, 9649795, 9824713

545. release of biotin across the basolatral membrane
   biotinate [cytoplasm] -> biotinate [extracellular space]
   Evidence: PMID 10064315, 1953660, 21749321
   Note: biotin release from the enterocytes along the baso-lateral membrane is carrier protein mediated, Na+ independant and eletroneutral (exact protein involved needs to be further investigated). However pantothenic acid seems to compete with biotin for uptake. also in the presence of pantothenate, more amount of biotin exits enterocytes (PMID: 10064315).

546. Biotin uptake (antiport)
   H+ [cytoplasm] + biotinate [extracellular space] -> H+ [extracellular space] + biotinate [cytoplasm]
   Genes: SLC19A3 [HGNC:16266]
   Evidence: PMID 14770311, 15623830

547. fatty acid electroneutral transport
   sodium(1+) [cytoplasm] + stearate [cytoplasm] <-> sodium(1+) [extracellular space] + stearate [extracellular space]
   Genes: SLC27A1 [HGNC:10995]
   Evidence: PMID 12856180, 15522816
   Note: electroneutral transport NJ

548. L-carnitine inward transport by Na+ symport
   sodium(1+) [extracellular space] + (R)-carnitine [extracellular space] -> sodium(1+) [cytoplasm] + (R)-carnitine [cytoplasm]
   Genes: SLC22A5 [HGNC:10969]
   Evidence: PMID 12883891

549. L-carnitine reversible transport
   (R)-carnitine [extracellular space] <-> (R)-carnitine [cytoplasm]
   Genes: SLC22A5 [HGNC:10969]
   Evidence: PMID 12827517, 12883891, 9933568

550. L-carnitine outward transport (H+ antiport)
   H+ [extracellular space] + (R)-carnitine [cytoplasm] -> H+ [cytoplasm] + (R)-carnitine [extracellular space]
   Genes: SLC22A4 [HGNC:10968]
   Evidence: PMID 12883891
   Note: SAB H+ stoichiometry unknown

551. fatty acid electroneutral transport
   sodium(1+) [cytoplasm] + arachidate [cytoplasm] <-> sodium(1+) [extracellular space] + arachidate [extracellular space]
   Genes: SLC27A5 [HGNC:10999]
   Evidence: PMID 10479480, 12856180, 15522816
   Note: electroneutral transport NJ

552. arachidate transport by FAT
   arachidate [extracellular space] -> arachidate [cytoplasm]
   Evidence: PMID 11078015, 20086080, 24653705, 9537447
   Note: membrane fatty acid transporting protein, transports long chain fatty acids into the cell.

553. cytidine transport in via sodium symport
   sodium(1+) [extracellular space] + cytidine [extracellular space] -> sodium(1+) [cytoplasm] + cytidine [cytoplasm]
   Genes: SLC28A1 [HGNC:11001] or SLC28A3 [HGNC:16484]
   Evidence: PMID 12856181

554. cytidine facilated transport in cytosol
   cytidine [extracellular space] <-> cytidine [cytoplasm]
   Genes: SLC29A1 [HGNC:11003] or SLC29A2 [HGNC:11004]
   Evidence: PMID 10722669, 12838422